# uncharacterized protein
KEGG ortholog K09991

[Functional classification]
  KEGG Orthology (KO) > Not Included in Pathway or Brite > Poorly characterized > Function unknown

[Cross-references]
  COG: COG3827
